MNXR193674: reaction in the MetaNetX namespace

Reaction: UDP (MNXM1102128) + beta-D-Gal-(1->3)-beta-D-GlcNAc-(1->3)-alpha-D-Gal-(1->3)-GalNAc-PP-Und (MNXM1106956) + H(+) (MNXM1) = UDP-alpha-D-galactose (MNXM1104754) + beta-D-GlcNAc-(1->3)-alpha-D-Gal-(1->3)-GalNAc-PP-Und (MNXM1132734)
Mass and charge balanced.
Compounds:
- UDP (MNXM1102128; chebi:58223), C9H11N2O12P2, charge -3, SMILES O=C1C=CN([C@@H]2O[C@H](COP(=O)([O-])OP(=O)([O-])[O-])[C@@H](O)[C@H]2O)C(=O)N1
- beta-D-Gal-(1->3)-beta-D-GlcNAc-(1->3)-alpha-D-Gal-(1->3)-GalNAc-PP-Und (MNXM1106956; metacycM:CPD-18919), C83H136N2O27P2, charge -2, SMILES CC(=O)N[C@H]1[C@@H](OP(=O)([O-])OP(=O)([O-])OC/C=C(/C)CC/C=C(/C)CC/C=C(/C)CC/C=C(/C)CC/C=C(/C)CC/C=C(/C)CC/C=C(/C)CC/C=C(/C)CC/C=C(\C)CC/C=C(\C)CCC=C(C)C)O[C@H](CO)[C@H](O)[C@@H]1O[C@H]1O[C@H](CO)[C@H](O)[C@H](O[C@@H]2O[C@H](CO)[C@@H](O)[C@H](O[C@@H]3O[C@H](CO)[C@H](O)[C@H](O)[C@H]3O)[C@H]2NC(C)=O)[C@H]1O
- H(+) (MNXM1; mnx:PROTON), H, charge 1, SMILES [H+]
- UDP-alpha-D-galactose (MNXM1104754; chebi:66914), C15H22N2O17P2, charge -2, SMILES O=C1C=CN([C@@H]2O[C@H](COP(=O)([O-])OP(=O)([O-])O[C@H]3O[C@H](CO)[C@H](O)[C@H](O)[C@H]3O)[C@@H](O)[C@H]2O)C(=O)N1
- beta-D-GlcNAc-(1->3)-alpha-D-Gal-(1->3)-GalNAc-PP-Und (MNXM1132734; metacycM:CPD-24094), C77H126N2O22P2, charge -2, SMILES CC(=O)N[C@H]1[C@H](O[C@H]2[C@@H](O)[C@@H](CO)O[C@H](O[C@H]3[C@@H](O)[C@@H](CO)O[C@H](OP(=O)([O-])OP(=O)([O-])OC/C=C(/C)CC/C=C(/C)CC/C=C(/C)CC/C=C(/C)CC/C=C(/C)CC/C=C(/C)CC/C=C(/C)CC/C=C(/C)CC/C=C(\C)CC/C=C(\C)CCC=C(C)C)[C@@H]3NC(C)=O)[C@@H]2O)O[C@H](CO)[C@@H](O)[C@@H]1O
EC numbers: 2.4.1

The same reaction in each source database:
- MetaCyc RXN-22118: UDP-alpha-D-galactose + beta-D-GlcNAc-(1->3)-alpha-D-Gal-(1->3)-GalNAc-PP-Und => UDP + beta-D-Gal-(1->3)-beta-D-GlcNAc-(1->3)-alpha-D-Gal-(1->3)-GalNAc-PP-Und + H+
